Reaction: Phosphatidylcholine(18:1(9Z)/16:0) (MNXM1093763) + 2 NADH (MNXM10) + 2 Ferricytochrome b5 (MNXM726596) + O2 (MNXM735438) = Phosphatidylcholine(18:2(9Z,12Z)/16:0) (MNXM1093779) + 2 Ferrocytochrome b5 (MNXM726614) + 2 NAD(+) (MNXM8) + 2 H2O (WATER)
Not balanced or not checked.
Compounds:
- Phosphatidylcholine(18:1(9Z)/16:0) (MNXM1093763; biggM:pc1819Z160)
- NADH (MNXM10; chebi:57945), C21H27N7O14P2, charge -2, SMILES NC(=O)C1=CN([C@@H]2O[C@H](COP(=O)([O-])OP(=O)([O-])OC[C@H]3O[C@@H](N4C=NC5=C4N=CN=C5N)[C@H](O)[C@@H]3O)[C@@H](O)[C@H]2O)C=CC1
- Ferricytochrome b5 (MNXM726596; biggM:ficytb5)
- O2 (MNXM735438; chebi:15379), O2, charge 0, SMILES O=O
- Phosphatidylcholine(18:2(9Z,12Z)/16:0) (MNXM1093779; biggM:pc182n6160)
- Ferrocytochrome b5 (MNXM726614; biggM:focytb5)
- NAD(+) (MNXM8; chebi:57540), C21H26N7O14P2, charge -1, SMILES NC(=O)C1=CC=C[N+]([C@@H]2O[C@H](COP(=O)([O-])OP(=O)([O-])OC[C@H]3O[C@@H](N4C=NC5=C4N=CN=C5N)[C@H](O)[C@@H]3O)[C@@H](O)[C@H]2O)=C1
- H2O (WATER; mnx:WATER), H2O, charge 0, SMILES [H]O[H]

The same reaction in each source database:
- BiGG: 2 H2O H2O + 2 Nicotinamide adenine dinucleotide + 2 Ferrocytochrome b5 + Phosphatidylcholine(18:2(9Z,12Z)/16:0) = 2 Nicotinamide adenine dinucleotide - reduced + O2 O2 + 2 Ferricytochrome b5 + Phosphatidylcholine(18:1(9Z)/16:0)

Names: Omega-6 desaturase (18:2(9Z,12Z)/16:0) (PC sn-1)

Source identifiers: BiGG PCD12DS_LNA_PALM_sn1_c
MetaNetX MNXR160323
